Organism: Bos taurus
Type: enzyme
General function: Involved in ATP binding
Specific function: Calcium-independent, phospholipid- and diacylglycerol (DAG)-dependent serine/threonine-protein kinase that plays contrasting roles in cell death and cell survival by functioning as a pro-apoptotic protein during DNA damage-induced apoptosis, but acting as an anti-apoptotic protein during cytokine receptor-initiated cell death, is involved in tumor suppression.

## Associated metabolites
Zinc; ADP

Protein: Protein kinase C, delta (gene PRKCD, UniProt A0JN97, BMDBP01063)